A lipid-related gene of Rattus norvegicus (LIPID MAPS Proteome Database).

EC Number: 6.2.1.3
Summary: catalyzes the ligation of long chain fatty acids with coenzyme A to produce long chain acyl-CoAs; plays a role in lipid biosynthesis and fatty acid metabolism [RGD, Feb 2006]
Biophysicochemical Properties: Kinetic parameters: KM=649 uM for ATP ; KM=6.4 uM for CoA ; KM=5.0 uM for palmitate ; Vmax=1695 nmol/min/mg enzyme with palmitate as substrate ;
Catalytic Activity: ATP + a long-chain fatty acid + CoA = AMP + diphosphate + an acyl-CoA.
Cofactor: Name=Mg(2+); Xref=ChEBI:CHEBI:18420;
Function: Activation of long-chain fatty acids for both synthesis of cellular lipids, and degradation via beta-oxidation. Preferentially uses oleate, arachidonate, eicosapentaenoate and docosahexaenoate as substrates.
Induction: By high fat and high carbohydrate diets.
Similarity: Belongs to the ATP-dependent AMP-binding enzyme family
Subcellular Location: Mitochondrion outer membrane ; Single-pass type III membrane protein . Peroxisome membrane ; Single-pass type III membrane protein {ECO:0000250}. Microsome membrane ; Single-pass type III membrane protein . Endoplasmic reticulum membrane ; Single-pass type III membrane protein .
Tissue Specificity: Liver, heart, epididymal adipose and to a lesser extent brain, small intestine and lung.
KEGG pathways: Adipocytokine signaling pathway; Fatty acid biosynthesis; Fatty acid degradation; Fatty acid metabolism; Metabolic pathways; PPAR signaling pathway; Peroxisome; beta-Oxidation, acyl-CoA synthesis
BioCyc pathways: fatty acid alpha-oxidation II
Reactome pathways: Fatty Acyl-CoA Biosynthesis; Fatty acid, triacylglycerol, and ketone body metabolism; Linoleic acid (LA) metabolism; Metabolism; Metabolism of lipids and lipoproteins; PPARA activates gene expression; Regulation of lipid metabolism by Peroxisome proliferator-activated receptor alpha (PPARalpha); Synthesis of very long-chain fatty acyl-CoAs; Triglyceride Biosynthesis; alpha-linolenic (omega3) and linoleic (omega6) acid metabolism; alpha-linolenic acid (ALA) metabolism
GO function: ATP binding (IEA); acetate-CoA ligase activity (TAS); long-chain fatty acid-CoA ligase activity (IDA)
GO process: adiponectin-activated signaling pathway (IEA); fatty acid metabolic process (IMP); fatty acid transport (IGI); lipid biosynthetic process (IEA); lipid metabolic process (TAS); long-chain fatty acid import (IEA); long-chain fatty acid metabolic process (IDA); positive regulation of protein serine/threonine kinase activity (IEA); response to drug (IEP); response to nutrient (IEP); response to oleic acid (IEP); response to organic cyclic compound (IEP); response to organic substance (IDA); triglyceride metabolic process (IGI); xenobiotic catabolic process (IDA)
GO component: endoplasmic reticulum (IDA); integral component of membrane (IEA); mitochondrial outer membrane (IDA); peroxisomal membrane (IDA); plasma membrane (IDA)
Domains: AMP-binding, conserved site; AMP-dependent synthetase/ligase

This is Acsl1, acyl-CoA synthetase long-chain family member 1 (Rattus norvegicus).